bile acids deconjugation

Organisms with evidence: Bifidobacterium longum, Clostridium perfringens str. 13
Source: MetaCyc

Steps:
1. taurochenodeoxycholate + H2O => chenodeoxycholate + taurine (EC 3.5.1.74; CHENODEOXYCHOLOYLTAURINE-HYDROLASE-RXN)
   enzyme: chenodeoxycholoyltaurine hydrolase, gene not recorded (protein chenodeoxycholoyltaurine hydrolase monomer)
2. glycochenodeoxycholate + H2O => chenodeoxycholate + glycine (EC 3.5.1.24; RXN-17388)
   enzyme: glycodeoxychenocholate hydrolase [Bifidobacterium longum], encoded by bsh (Q9KK62); inhibited by N-ethylmaleimide, Cu2+, Ca2+, p-chloromercuribenzoate, Hg2+, iodoacetate
3. taurocholate + H2O => cholate + taurine (EC 3.5.1.74; RXN-17385)
   no enzyme is linked to this step in the database
4. glycocholate + H2O => cholate + glycine (EC 3.5.1.24; CHOLOYLGLYCINE-HYDROLASE-RXN)
   enzyme: glycocholate hydrolase [Bifidobacterium longum], encoded by bsh (Q9KK62); inhibited by iodoacetate, p-chloromercuribenzoate, Hg2+, Ca2+, Cu2+, N-ethylmaleimide
   enzyme: glycocholate hydrolase, gene not recorded (protein bile salt hydrolase subunit)
   enzyme: glycocholate hydrolase [Clostridium perfringens], encoded by cbh (CPE0709)
5. tauroursodeoxycholate + H2O => ursodeoxycholate + taurine (EC 3.5.1.74; RXN-21345)
   enzyme: ursodeoxycholoyltaurine hydrolase, gene not recorded

Genes (2): bsh, cbh

Identifier: PWY-8135
Synonyms: bile acids C24 amide hydrolysis
Pathway class: Bile Acid Degradation
Expected taxonomic range: Archaea; Bacteria
